Phage experimental

Functional roles, each with the reactions it catalyses.

Single-stranded DNA-binding protein
  rxn13783: (nothing) <=> DNA replication

Class: Experimental Subsystems > Phages, Prophages, Transposable elements